Pathway: tRNA modification
Organism: Dinoroseobacter shibae (strain DSM 16493 / NCIMB 14021 / DFL 12)

Class: tRNA modification

Member: tRNA-cytidine(32) 2-sulfurtransferase, gene ttcA (Dshi_0330), UniProt A8LMA2, EC 2.8.1.-
  cytidine(32) in tRNA + S-sulfanyl-L-cysteinyl-[cysteine desulfurase] + AH2 + ATP => 2-thiocytidine(32) in tRNA + L-cysteinyl-[cysteine desulfurase] + A + AMP + diphosphate + H(+) [RHEA:57048]
  Cofactors: Mg(2+), [4Fe-4S] cluster
  Location: Cytoplasm
  Function: Catalyzes the ATP-dependent 2-thiolation of cytidine in position 32 of tRNA, to form 2-thiocytidine (s(2)C32). The sulfur atoms are provided by the cysteine/cysteine desulfurase (IscS) system.
  Evidence for the pathway: by sequence model
